Pathway figure: General phenylpropanoid pathway up to cinnamic acid thioesters’ biosynthesis
Paper: Exploring the Lesser-Known Bioactive Natural Products of Plant Species of the Genus Cannabis L.: Alkaloids, Phenolic Compounds, and Their Therapeutic Potential. Raphaël Boucher, et al. Plants (Basel). 2025 May;14(9). PMC12073235, F4

Caption: General phenylpropanoid pathway up to cinnamic acid thioesters’ biosynthesis. (* engaging step of the pathway). Red-dotted box: alternative pathway for p-coumaric acid biosynthesis. Arrow represents one biochemical reaction. PAL, phenylalanine ammonia-lyase. TPAL, tyrosine/phenylalanine ammonia-lyase. C4H, cinnamate 4-hydroxylase. 4CL, 4-coumarate-CoA-ligase. Phenylalanine will undergo deamination by the enzyme phenylalanine ammonia-lyase (E.C. 4.3.1.24), which generates a molecule of NH3 and trans-cinnamic acid. Tyrosine/phenylalanine ammonia-lyase (E.C. 4.3.1.25) can realise the same reaction as PAL and can also convert tyrosine into p-coumaric acid. Cinnamate 4-hydroxylase (E.C. 1.14.14.91) adds a hydroxyl group to the para position of trans-cinnamic acid, generating p-coumaric acid. 4-coumarate-CoA-ligase (E.C. 6.2.1.12) uses an ATP molecule to convert p-coumaric acid to p-coumaroyl-CoA, releasing an AMP and a pyrophosphate molecule
